A KEGG ortholog group

The ortholog described above: MarR family transcriptional regulator, temperature-dependent positive regulator of motility
KEGG ortholog K22489
Symbol: hosA
